Summary schematic diagram of the mechanism by which miR-129a-3p negatively regulates the inflammatory response to G
The Molecular Mechanism by Which miR-129a-3p Targets the TLR4/NF-κB Signaling Pathway to Regulate Inflammatory Damage in 3D4/21 Cells Infected with Glaesserella parasuis. Zhongbo Guo, et al. Animals (Basel). 2025 May;15(10). PMC12108277, F5

A summary schematic diagram of the mechanism by which miR-129a-3p negatively regulates the inflammatory response to G. parasuis-infested PAMs by targeting the TLR4/NF-κB signaling pathway

Text mining of the figure suggests these Homo sapiens genes: PAM, TLR4, MYD88
